EFB1 (SGD:S000000003)
Organism: Saccharomyces cerevisiae S288C
Type: Gene Ontology causal activity model

Annotated activities:
- EFB1 has guanyl-nucleotide exchange factor activity [direct assay: PMID 17925388]
- EFB1 acts in negative regulation of actin filament bundle assembly (input TEF1; input TEF2) [direct assay: PMID 19095653]
- EFB1 acts in translational elongation [mutant phenotype: PMID 10409717]
- EFB1 acts in maintenance of translational fidelity [mutant phenotype: PMID 10409717]
- EFB1 acts in regulation of translational termination [genetic interaction: PMID 19545407]
Other statements:
- EFB1 (part of eukaryotic translation elongation factor 1 complex) [mutant phenotype: PMID 8420802]